Data on one enzyme class from the literature (BRENDA) (part 10 of 22)
Reaction: raffinose + H2O = beta-D-fructofuranose + 6-O alpha-D-galactopyranosyl-alpha-D-glucopyranose

Specific activity:
- Lin8-RNAi line 33 activity: 3.4 micromol/squaremeter/min, vacuolar invertase: 3.6 micromol/squaremeter/min; Solanum lycopersicum [Kocal 2008]
- Lin8-RNAi line 50 activity: 3.6 micromol/squaremeter/min, vacuolar invertase: 5.6 micromol/squaremeter/min; Solanum lycopersicum [Kocal 2008]
- Lin8-RNAi line 57 activity: 1.5 micromol/squaremeter/min, vacuolar invertase: 4.0 micromol/squaremeter/min; Solanum lycopersicum [Kocal 2008]
- assay described, enzyme activity measured in homogenates of 10 to 15 male and female flies before and after sucrose meals, monitoring by spectroscopy, values of relative activity shown, reduced activity after feeding with sucrose observed; Phlebotomus papatasi [Jacobson 2007]
- maximum activity at 15% sorbitol (1.23-fold increase), increased activity from 5-20% solutions, 100 mM sucrose, 10 min, 55°C, 50 mM sodium acetate buffer, pH 4.5; Cyberlindnera jadinii [Gangadhara 2008]
- maximum activity at 25% xylitol (1.57-fold increase), increased activity from 10-30% solutions, 100 mM sucrose, 10 min, 55°C, 50 mM sodium acetate buffer, pH 4.5; Cyberlindnera jadinii [Gangadhara 2008]
- maximum activity at 30% glycerol (1.39-fold increase), increased activity from 10-40% solutions, 100 mM sucrose, 10 min, 55°C, 50 mM sodium acetate buffer, pH 4.5; Cyberlindnera jadinii [Gangadhara 2008]
- no activity with substrates: maltose (alpha-D-glucopyranosyl-(1,4)-D-glucopyranose), lactose (beta-D-galactopyranosyl-(1,4)-D-glucopyranose), leucrose (alpha-D-glucopyranosyl-(1,5)-D-fructofuranose); Phaffia rhodozyma [Linde 2009]
- repressed and derepressed activities of wild-type and mutant enzymes in dry cell material, overview; Schizosaccharomyces pombe [Kig 2005]
- wild-type activity: 40.5 micromol/squaremeter/min, vacuolar invertase: 4.2 micromol/squaremeter/min; Solanum lycopersicum [Kocal 2008]
- 0.0003 µmol/min/mg (value about, leaf, 20 days after anthesis); Cucumis sativus [Hu 2009]
- 0.0005 µmol/min/mg (inner membrane); Helianthus tuberosus [Szarka 2008]
- 0.0008 µmol/min/mg (outer membrane); Helianthus tuberosus [Szarka 2008]
- 0.00083 µmol/min/mg (value about, leaf, 12 and 16 days after anthesis); Cucumis sativus [Hu 2009]
- 0.00083 µmol/min/mg (value about, leaf, 20 days after anthesis); Cucumis sativus [Hu 2009]
- 0.00125 µmol/min/mg (value about, leaf, 4 days after anthesis); Cucumis sativus [Hu 2009]
- 0.00167 µmol/min/mg (value about, leaf, 16 days after anthesis); Cucumis sativus [Hu 2009]
- 0.00167 µmol/min/mg (value about, leaf, 2 days before anthesis and day of anthesis); Cucumis sativus [Hu 2009]
- 0.00167 µmol/min/mg (value about, leaf, 8 days after anthesis); Cucumis sativus [Hu 2009]
- 0.003 µmol/min/mg (value about, leaf, 12 days after anthesis); Cucumis sativus [Hu 2009]
- 0.0067 µmol/min/mg (value about, leaf, 8 days after anthesis); Cucumis sativus [Hu 2009]
- 0.0083 µmol/min/mg (value about, leaf, 2 days before anthesis, day of anthesis and 4 days after anthesis); Cucumis sativus [Hu 2009]
- 0.0116 µmol/min/mg (matrix, 10 min, room temperature, control); Helianthus tuberosus [Szarka 2008]
- 0.013 µmol/min/mg (VI); Cichorium intybus [Kusch 2009]
- 0.014 µmol/min/mg (untreated mitochondria, 37°C); Helianthus tuberosus [Szarka 2008]
- 0.0196 µmol/min/mg (matrix); Helianthus tuberosus [Szarka 2008]
- 0.02 µmol/min/mg; Azotobacter chroococcum [De la Vega 1991]
- 0.02 µmol/min/mg (soluble cell extract, in 100 mM sodium citrate buffer (pH 4.5)); Saccharomyces cerevisiae [Basu 2008]
- 0.0231 µmol/min/mg (mitochondria, alamethicin treated to enable unrestricted transport, 37°C); Helianthus tuberosus [Szarka 2008]
- 0.0269 µmol/min/mg (matrix, 10 min, 37°C); Helianthus tuberosus [Szarka 2008]
- 0.03 µmol/min/mg (value about, mesocarp tissue, 20 days after anthesis); Cucumis sativus [Hu 2009]
- 0.067 µmol/min/mg (value about, mesocarp tissue, 16 days after anthesis); Cucumis sativus [Hu 2009]
- 0.083 µmol/min/mg (value about, mesocarp tissue, 8 and 12 days after anthesis); Cucumis sativus [Hu 2009]
- 0.1 µmol/min/mg (value about, mesocarp tissue, 2 days before anthesis); Cucumis sativus [Hu 2009]
- 0.1167 µmol/min/mg (value about, mesocarp tissue, 4 days after anthesis); Cucumis sativus [Hu 2009]
- 0.1167 µmol/min/mg (value about, mesocarp tissue, day of anthesis); Cucumis sativus [Hu 2009]
- 0.13 µmol/min/mg (value about, mesocarp tissue, 2 days before anthesis and day of anthesis); Cucumis sativus [Hu 2009]
- 0.143 µmol/min/mg (CWI); Cichorium intybus [Kusch 2009]
- 0.15 µmol/min/mg (value about, mesocarp tissue, 4 days after anthesis); Cucumis sativus [Hu 2009]
- 0.1917 µmol/min/mg (value about, mesocarp tissue, 20 days after anthesis); Cucumis sativus [Hu 2009]
- 0.1917 µmol/min/mg (value about, mesocarp tissue, 8 days after anthesis); Cucumis sativus [Hu 2009]
- 0.2083 µmol/min/mg (value about, mesocarp tissue, 16 days after anthesis); Cucumis sativus [Hu 2009]
- 0.225 µmol/min/mg (value about, mesocarp tissue, 12 days after anthesis); Cucumis sativus [Hu 2009]
- 0.768 µmol/min/mg (pH 5.0, 37°C, mutant enzyme W159L with substrate sucrose, 33.2% activity with substrate raffinose compared to wild-type); Bambusa oldhamii [Chen 2009]
- 0.82 µmol/min/mg (pH 6.5, 37°C, alkaline invertase); Pisum sativum [Kim 2010]
- 0.866 µmol/min/mg; Prunus persica [Moriguchi 1991]
- 100 µmol/min/mg; Arabidopsis thaliana [Tang 1996]
- 101 µmol/min/mg (purified enzyme); Arthrobacter globiformis [Win 2004]
- 109 µmol/min/mg (invertase IIA); Hordeum vulgare [Obenland 1993]
- 11.5 µmol/min/mg (intracellular enzyme, crude protein cell extract); Solanum lycopersicum [Stano 2004]
- 112.4 µmol/min/mg (invertase I); Lilium longiflorum [Miller 1994]
- 117 µmol/min/mg; Phytophthora megasperma [West 1980]
- 12 µmol/min/mg; Rhodotorula glutinis [Rubio 2002]
- 12.3 µmol/min/mg (after purification, in 100 mM sodium citrate buffer (pH 4.5)); Saccharomyces cerevisiae [Basu 2008]
- 1200 µmol/min/mg (1-kestose as substrate); Phaffia rhodozyma [Linde 2009]
- 129 µmol/min/mg; Zymomonas mobilis [Ait-Abdelkader 2000]
- 1305 µmol/min/mg; Triticum aestivum [Krishnan 1985]
- 140.4 µmol/min/mg; Pyrus pyrifolia [Hashizume 2003]
- 1480 µmol/min/mg (isoform EINV4, 25°C, pH 4.5); Saccharomyces cerevisiae [Andjelkovic 2010]
- 1497 µmol/min/mg (S-form); Cyberlindnera jadinii [Belcarz 2002a]
- 158.2 µmol/min/mg (purified native enzyme); Portulaca oleracea [Abdou 2004]
- 1590 µmol/min/mg; Schizosaccharomyces pombe [Moreno 1990]
- 16.3 µmol/min/mg (pH 5.0, 37°C, mutant enzyme C317A with substrate sucrose, 20.7% activity with substrate raffinose compared to wild-type); Bambusa oldhamii [Chen 2009]
- 16.6 µmol/min/mg (pH 6.5, 37°C, acid invertase); Pisum sativum [Kim 2010]
- 160.4 µmol/min/mg; Aspergillus ochraceus [Ghosh 2001]
- 1695 µmol/min/mg (purified recombinant His-tagged isozyme betafruct3); Bambusa oldhamii [Hsieh 2006]
- 186 µmol/min/mg (immobilized enzyme, pH 6.0, 45°C); Saccharomyces cerevisiae [Raj 2011]
- 192 µmol/min/mg (invertase IIB); Hordeum vulgare [Obenland 1993]
- 2.465 µmol/min/mg; Beta vulgaris [Masuda 1987]
- 20.6 µmol/min/mg (cellulose immobilized chimeric fusion enzyme INVA-CBD); Zymomonas mobilis [Vallejo-Becerra 2008]
- 218 µmol/min/mg (free enzyme, pH 6.0, 45°C); Saccharomyces cerevisiae [Raj 2011]
- 2180 µmol/min/mg (after 51.4fold purification, at 30°C); Aureobasidium pullulans [Yoshikawa 2007]
- 220 µmol/min/mg (nystose as substrate); Phaffia rhodozyma [Linde 2009]
- 2390 µmol/min/mg; Thermotoga maritima [Liebl 1998]
- 2410 µmol/min/mg (isoform EINV2, 25°C, pH 4.5); Saccharomyces cerevisiae [Andjelkovic 2010]
- 245.6 µmol/min/mg (after 3.11fold purification, at pH 5.0 and 40 ?C); Fusarium solani [Bhatti 2006]
- 2470 µmol/min/mg (isoform EINV3, 25°C, pH 4.5); Saccharomyces cerevisiae [Andjelkovic 2010]
- 25.6 µmol/min/mg (free chimeric fusion enzyme INVA-CBD); Zymomonas mobilis [Vallejo-Becerra 2008]
- 253.6 µmol/min/mg (invertase II); Lilium longiflorum [Miller 1994]
- 2560 µmol/min/mg; Saccharomyces cerevisiae [Lehle 1979]
- 2560 µmol/min/mg (F-form); Cyberlindnera jadinii [Belcarz 2002a]
- 26 µmol/min/mg (purified isozyme IT II); Phyllostachys edulis [Liu 2006]
- 28.8 µmol/min/mg (purified isozyme IT I); Phyllostachys edulis [Liu 2006]
- 2970 µmol/min/mg; Lilium auratum [Singh 1984]
- 3.3 µmol/min/mg (enzyme expressed in Hansenula polymorpha); Saccharomyces cerevisiae [Acosta 2000]
- 3.4 µmol/min/mg (enzyme expressed in Pichia pastoris); Saccharomyces cerevisiae [Acosta 2000]
- 3.9 µmol/min/mg (crude extract, with sucrose as substrate, in 100 mM sodium acetate buffer, pH 5.0, at 50°C); Aspergillus terreus [Giraldo 2014]
- 30.73 µmol/min/mg (pH 5.0, 37°C, mutant enzyme W159F with substrate sucrose, 41% activity with substrate raffinose compared to wild-type); Bambusa oldhamii [Chen 2009]
- 3128 µmol/min/mg (intracellular enzyme); Saccharomyces cerevisiae [Baseer 1971]
- 3160 µmol/min/mg (isoform EINV1, 25°C, pH 4.5); Saccharomyces cerevisiae [Andjelkovic 2010]
- 3290 µmol/min/mg; Aspergillus niger [Boddy 1993]
- 330 µmol/min/mg; Clostridium perfringens [Ishimoto 1997]
- 345 µmol/min/mg; Corynebacterium glutamicum [Yamamoto 1986]
- 39 µmol/min/mg (free INVA); Zymomonas mobilis [Vallejo-Becerra 2008]
- 3996 µmol/min/mg; Trametes sanguinea [Quiroga 1995]
- 4.43 µmol/min/mg (pH 5.0, 37°C, mutant enzyme E316Q with substrate sucrose, 15.5% activity with substrate raffinose compared to wild-type); Bambusa oldhamii [Chen 2009]
- 4.7 µmol/min/mg (extracellular enzyme, crude protein cell extract); Solanum lycopersicum [Stano 2004]
- 42.4 µmol/min/mg (crude extract, at 30°C); Aureobasidium pullulans [Yoshikawa 2007]
- 42.5 µmol/min/mg (after 7.1fold purification, at pH 4.5, 60°C); Aspergillus ochraceus [Guimaraes 2007]
- 420 µmol/min/mg (isoenzyme P-1); Fusarium oxysporum [Nishizawa 1980]
- 455 µmol/min/mg (isoenzyme P-2); Fusarium oxysporum [Nishizawa 1980]
- 456 µmol/min/mg (Nylon-6 immobilized INVA); Zymomonas mobilis [Vallejo-Becerra 2008]
- 466.1 µmol/min/mg (invertase III); Lilium longiflorum [Miller 1994]
- 47.92 µmol/min/mg (crude extract, at pH 5.0 and 40 ?C); Fusarium solani [Bhatti 2006]
- 4700 µmol/min/mg (intracellular enzyme); Saccharomyces cerevisiae [Goldstein 1975]
- 48 µmol/min/mg; Glycine max [Chen 1992]
- 48.72 µmol/min/mg; Woodfordia fruticosa [Weersaooriya 2002]
- 4800 µmol/min/mg (extracellular enzyme); Saccharomyces cerevisiae [Goldstein 1975]
- 50 µmol/min/mg (invertase I); Hordeum vulgare [Obenland 1993]
- 51.67 µmol/min/mg (purified enzyme); Aspergillus niger [Nguyen 2005]
- 51800 µmol/min/mg (85°C, pH 6.0); Thermotoga neapolitana [Dipasquale 2009]
- 5200 µmol/min/mg (sucrose as substrate); Phaffia rhodozyma [Linde 2009]
- 553 µmol/min/mg (purified recombinant isozyme lbbetafruct2); Ipomoea batatas [Wang 2005]
- 555 µmol/min/mg (after 139.4fold purification, with sucrose as substrate, in 100 mM sodium acetate buffer, pH 5.0, at 50°C); Aspergillus terreus [Giraldo 2014]
- 56.67 µmol/min/mg (enzyme form P-1); Fusarium oxysporum [Onodera 1979]
- 580 µmol/min/mg; Bifidobacterium longum subsp. infantis [Warchol 2002]
- 6 µmol/min/mg (crude extract, at pH 4.5, 60°C); Aspergillus ochraceus [Guimaraes 2007]
- 6.58 µmol/min/mg (pH 5.0, 37°C, wild-type enzyme with substrate sucrose); Bambusa oldhamii [Chen 2009]
- 601 µmol/min/mg (extracellular enzyme, pH 4.5, 60°C); Paecilomyces variotii [Giraldo 2012]
- 67 µmol/min/mg (enzyme form P-2); Fusarium oxysporum [Onodera 1979]
- 70 µmol/min/mg (purified recombinant isozyme lbbetafruct3); Ipomoea batatas [Wang 2005]
- 850 µmol/min/mg; Pseudomonas fluorescens [Bugbee 1984]
- 86 µmol/min/mg (pH 5.7, 37°C); Bifidobacterium adolescentis [Omori 2010]
- 884.3 µmol/min/mg (purified recombinant His-tagged isozyme betafruct2); Bambusa oldhamii [Hsieh 2006]
- 90 µmol/min/mg (palatinose as substrate); Phaffia rhodozyma [Linde 2009]
- 96 µmol/min/mg; Aspergillus niger [Rubio 1995]

Function:
- malfunction (deletion of extracellular invertase reduces Metarhizium robertsii growth on sucrose and rhizospheric exudates but enhances root colonization); Metarhizium robertsii [Liao 2013]
- malfunction (reduction of GhVIN expression in the seed coat is the major cause for the reduced female fertility); Gossypium hirsutum [Wang 2016]
- metabolism (invertase SUC2 Is the key hydrolase for inulin degradation in Saccharomyces cerevisiae); Saccharomyces cerevisiae [Wang 2013a]
- metabolism (isoforms VINV1 plays an important role in sucrose unloading and starch accumulation, as well in buffering the pools of sucrose, hexoses and sugar phosphates in leaves, specifically at later stages of plant development); Manihot esculenta [Yao 2014]
- metabolism (isoforms VINV2 plays an important role in sucrose unloading and starch accumulation, as well in buffering the pools of sucrose, hexoses and sugar phosphates in leaves, specifically at later stages of plant development); Manihot esculenta [Yao 2014]
- metabolism (the isoforms EINV1, EINV2, EINV3 and EINV4 have the same molecular mass and catalytic properties such as Km for sucrose, pH optimum and temperature optimum, but they exhibit significant difference in pI values, thermal stability and chemical reactivity. The observed differences between isoforms arise from posttranslational modifications); Saccharomyces cerevisiae [Andjelkovic 2010]
- physiological function (INV-E is associated with the development of the photosynthetic apparatus and the assimilation of nitrogen in Arabidopsis seedlings to control the ratio of sucrose content to hexose content); Arabidopsis thaliana [Tamoi 2010]
- physiological function (ZmMRP-1 is a key regulator of the differentiation of endosperm. The absence of cell wall invertase activity is a major inductive signal of the ZmMRP-1 expression); Arabidopsis thaliana, Zea mays [Bergareche 2018]
- physiological function (cell wall invertase is a central player in extrafloral nectar secretion); Ricinus communis [Millan-Canongo 2014]
- physiological function (cell wall invertase is a regulator in determining sequential development of endosperm and embryo through glucose signaling early in seed development); Arabidopsis thaliana [Wang 2013b]
- physiological function (compared to invertase InvA, invertase InvB possesses a much higher catalytic activity. The higher activity may be responsible for the vital role of InvB in heterocyst development and nitrogen fixation); Nostoc sp. PCC 7120 = FACHB-418 [Xie 2018]
- physiological function (cytosolic invertase contributes to the supply of substrate for cellulose biosynthesis in developing wood); Populus tremula x Populus tremuloides [Rende 2017]
- physiological function (ectopic overexpression of invertase inhibitor INVINH1 in Arabidopsis thaliana specifically reduces cell wall invertase activity. By contrast, silencing its expression in tomato significantly increases the activity of cell wall invertase without altering activities of cytoplasmic and vacuolar invertases. Elevation of cell wall invertase activity in RNA interference transgenic tomato leads to a prolonged leaf life span involving in a blockage of abscisic acid-induced senescence and an increase in seed weight and fruit hexose level); Solanum lycopersicum [Jin 2009]
- physiological function (extracellular invertase plays a pivotal role in rhizospheric interactions and root colonization); Metarhizium robertsii [Liao 2013]
- physiological function (high invertase activity of, and increased sucrose import into, young tomato fruit can contribute to their heat tolerance through increasing sink strength and sugar signalling activities, possibly regulating a programmed cell death pathway); Solanum lycopersicum [Li 2012]
- physiological function (in the root tips, the activity of the vacuolar and cell wall-bound invertases increases markedly under water stress resulting in the accumulation of hexoses (glucose and fructose) that contributes significantly to osmotic adjustment. A transient rise in hydrogen peroxide (H2O2) precedes the enhancement of invertases upon exposure to osmotic stress. H2O2 probably generated by a NADPH oxidase is required as a signalling molecule for the up-regulation of the vacuolar invertase activity in the root tips under osmotic stress, thereby enhancing the capacity for osmotic adjustment); Triticum aestivum [Koenigshofer 2015]
- physiological function (invertase plays an important role in regulating stomatal opening); Gossypium hirsutum [Ni 2012]
- physiological function (invertases are important for gall development in clubroot disease of Brassicaceae caused by Plasmodiophora brassicae. Different transgenic lines expressing an invertase inhibitor under the control of two root-specific promoters, Pyk10 and CrypticT80, which results in the reduction of invertase activity, show clearly reduced clubroot symptoms in root tissue with highest promoter expression, whereas hypocotyl galls develop normally); Arabidopsis thaliana [Siemens 2011]
- physiological function (loss-of-function mutation in cell wall invertase INCW2 gene Mn1 results in the miniature1 seed phenotype. In wild-type seed, walls in growth develop uniformly in the basal endosperm transfer cell layer during 7 to 17 d after pollination, and the secretory/endocytic organelles proliferate in the basal endosperm transfer cells. Mitochondria accumulate in the vicinity of walls in growth. In the mutant basal endosperm transfer cells, walls in growth are stunted and their endoplasmic reticulum is swollen, Golgi density in the mutant basal endosperm transfer cells is 51% of the wild-type Golgi density. However, the polarized distribution of mitochondria is not affected); Zea mays [Kang 2009]
- physiological function (post-translational regulation of acid invertase by the vacuolar invertase inhibitor 2 is an important component of resistance to cold-induced sweetening); Solanum tuberosum [McKenzie 2013]
- physiological function (role of LIN6 invertase during growth processes. In addition, LIN6 is regulated by a diurnal rhythm that drives LIN6 expression in subjective dawn); Solanum lycopersicum [Proels 2009]
- physiological function (single T-DNA insertion mutants of cytosolic isoforms cinv1 and cinv2 appear identical to wild-type plants on soil under our growth conditions. The cinv1/cinv2 double mutant plants flower and set seed when grown on soil, but are much smaller in all respects than wild-type plants at maturity. Seedlings of cinv1/cinv2 double mutant have relatively normal shoot growth, but drastically reduced root growth on solid medium without sugar. Whereas primary root extension over 7 days of growth is 60% of the wild-type value in cinv1 mutant, and 120% of the wild-type value in cinv2, it is only 17% of the wild-type value in cinv1/cinv2 double mutants. Cells in the root expansion zone of cinv1/cinv2 mutants are enlarged and have a greater tendency to collapse during manipulation than those of wild-type and single-mutant plants. Abnormal cell divisions occur in the stele, endodermis, and cortex. Growth on glucose restores root extension in double mutants to approximately half of wild-type. Neutral invertase activity in roots is 40% lower in double mutant than in wild-type seedlings); Arabidopsis thaliana [Barratt 2009]
- physiological function (the enzyme could be important for the development and growth of the parasite in the sandfly gut); Leishmania donovani, Leishmania major, Leishmania braziliensis [Belaz 2015]
- physiological function (the enzyme has a critical role in floral organ development and male and female fertilities. The enzyme is required to synchronize style and stamen development. Reduction of GhVIN expression in the seed coat as the major cause for the reduced female fertility); Gossypium hirsutum [Wang 2016]
- physiological function (the enzyme isoform CWIN1 plays a role in nuclear division but not cell wall biosynthesis in endosperm, as well as early seed development, particularly in regulating endosperm nuclear division, embryonic provascular formation, and transfer cell differentiation); Gossypium hirsutum [Wang 2012]
- physiological function (the enzyme might function as a digestive enzyme to hydrolyze sugar in the silk gland lumen); Bombyx mori [Guo 2018]

Enzyme: EC 3.2.1.26: beta-fructofuranosidase.

References:
[Ishimoto 1997] Ishimoto, M.; Nakamura, A. Purification and properties of beta-fructofuranosidase from Clostridium perfringens (1997), Biosci. Biotechnol. Biochem., 61, 599-603.
[Goldstein 1975] Goldstein, A.; Lampen, J.O. beta-D-Fructofuranoside fructohydrolase from yeast (1975), Methods Enzymol., 42C, 504-511.
[Baseer 1971] Baseer, A.; Shall, S. Properties of the internal invertase of yeast, Saccharomyces cerevisiae (1971), Biochim. Biophys. Acta, 250, 192-202.
[Boddy 1993] Boddy, L.M.; Berges, T.; Barreau, C.; Vainstein, M.H.; Dobson, M.J.; Ballance, D.J.; Peberdy, J.F. Purification and characterization of an Aspergillus niger invertase and its DNA sequence (1993), Curr. Genet., 24, 60-66.
[Masuda 1987] Masuda, H.; Takahashi, T.; Sugawara, S. The occurence and properties of alkaline invertase in mature roots of sugar beets (1987), Agric. Biol. Chem., 51, 2309-2314.
[Krishnan 1985] Krishnan, H.B.; Blanchette, J.T.; Okita, T.W. Wheat invertases. Characterization of cell wall-bound and soluble forms (1985), Plant Physiol., 78, 241-245.
[Singh 1984] Singh, M.B.; Knox, R.B. Invertases of lilium pollen. Characterization and activity during in vitro germination (1984), Plant Physiol., 74, 510-515.
[Nishizawa 1980] Nishizawa, M.; Maruyama, Y.; Nakamura, M. Purification and characterization of invertase isoenzymes from Fusarium oxysporum (1980), Agric. Biol. Chem., 44, 489-498.
[Yamamoto 1986] Yamamoto, K.; Kitamoto, Y.; Ohata, N.; Isshiki, S.; Ichikawa, Y. Purification and properties of invertase from a glutamate-producing bacterium (1986), J. Ferment. Technol., 64, 285-291.
[Bugbee 1984] Bugbee, W.M. Partial purification and properties of an invertase from Pseudomonas fluorescens (1984), Can. J. Microbiol., 30, 1326-1329.
[Lehle 1979] Lehle, L.; Cohen, R.E.; Ballou, C.E. Carbohydrate structure of yeast invertase. Demonstration of a form with only core oligosaccharides and a form with completed polysaccharide chains (1979), J. Biol. Chem., 254, 12209-12218.
[Onodera 1979] Onodera, K.; Maruyama, Y. Purification and crystallization of invertases from Fusarium oxysporum (1979), J. Gen. Appl. Microbiol., 25, 335-337.
[West 1980] West, C.; Wade, M.; McMillan III, C.; Albersheim, P. Purification and properties of invertases extractable from Phytophthora megasperma var. sojae mycelia (1980), Arch. Biochem. Biophys., 201, 25-35.
[Moreno 1990] Moreno, S.; Sanchez, Y.; Rodriguez, L. Purification and characterization of the invertase from Schizosaccharomyces pombe (1990), Biochem. J., 267, 697-702.
[Quiroga 1995] Quiroga, E.N.; Vattuone, M.A.; Sampietro, A.R. Purification and characterization of the invertase from Pycnoporus sanguineus (1995), Biochim. Biophys. Acta, 1251, 75-80.
[Liebl 1998] Liebl, W.; Brem, D.; Gotschlich, A. Analysis of the gene for beta-fructosidase (invertase, inulinase) of the hyperthermophilic bacterium Thermotoga maritima, and characterization of the enzyme expressed in Escherichia coli (1998), Appl. Microbiol. Biotechnol., 50, 55-64.
[Moriguchi 1991] Moriguchi, T.; Sanada, T.; Yamaki, S. Properties of acid invertase purified from peach fruits (1991), Phytochemistry, 30, 95-97.
[Tang 1996] Tang, X.; Ruffner, H.P.; Scholes, J.D.; Rolfe, S.A. Purification and characterisation of soluble invertases from leaves of Arabidopsis thaliana (1996), Planta, 198, 17-23.
[Obenland 1993] Obenland, D.M.; Simmen, U.; Boller, T.; Wiemken, A. Purification and characterization of three soluble invertases from barley (Hordeum vulgare L.) leaves (1993), Plant Physiol., 101, 1331-1339.
[Miller 1994] Miller, W.B.; Ranwala, A.P. Characterization and localization of three soluble invertase forms from Lilium longiflorum flower buds (1994), Physiol. Plant., 92, 247-253.
[Chen 1992] Chen, J.Q.; Black, C.C. Biochemical and immunological properties of alkaline invertase isolated from sprouting soybean hypocotyls (1992), Arch. Biochem. Biophys., 295, 61-69.
[De la Vega 1991] De la Vega, M.G.; Cejudo, F.J.; Paneque, A. Purification and properties of an extracellular invertase from Azotobacter chroococcum (1991), Enzyme Microb. Technol., 13, 267-271.
[Rubio 1995] Rubio, M.C.; Maldonado, M.C. Purification and characterization of invertase from Aspergillus niger (1995), Curr. Microbiol., 31, 80-83.
[Belcarz 2002a] Belcarz, A.; Ginalska, G.; Lobarzewski, J.; Penel, C. The novel non-glycosylated invertase from Candida utilis (the properties and the conditions of production and purification) (2002), Biochim. Biophys. Acta, 1594, 40-53.
[Acosta 2000] Acosta, N.; Beldarrain, A.; Rodriguez, L.; Alonso, Y. Characterization of recombinant invertase expressed in methylotrophic yeasts (2000), Biotechnol. Appl. Biochem., 32, 179-187.
[Ait-Abdelkader 2000] Ait-Abdelkader, N.; De Caro, A.; Guzzo, J.; Michel, G.P.F.; Baratti, J.C. The intracellular sucrase (SacA) of Zymomonas mobilis is not involved in sucrose assimilation (2000), Biotechnol. Lett., 22, 461-467.
[Ghosh 2001] Ghosh, K.; Dhar, A.; Samanta, T.B. Purification and characterization of an invertase produced by Aspergillus ochraceus TS (2001), Indian J. Biochem. Biophys., 38, 180-185.
[Weersaooriya 2002] Weersaooriya, M.K.B.; Yatawara, H.P. Purification and properties of invertase from the flowers of Woodfordia fruticosa (2002), Indian J. Biochem. Biophys., 39, 347-350.
[Warchol 2002] Warchol, M.; Perrin, S.; Grill, J.P.; Schneider, F. Characterization of a purified beta-fructofuranosidase from Bifidobacterium infantis ATCC 15697 (2002), Lett. Appl. Microbiol., 35, 462-467.
[Rubio 2002] Rubio, M.C.; Runco, R.; Navarro, A.R. Invertase from a strain of Rhodotorula glutinis (2002), Phytochemistry, 61, 605-609.
[Hashizume 2003] Hashizume, H.; Tanase, K.; Shiratake, K.; Mori, H.; Yamaki, S. Purification and characterization of two soluble acid invertase isozymes from Japanese pear fruit (2003), Phytochemistry, 63, 125-129.
[Kig 2005] Kig, C.; Turkel, S.; Temizkan, G. Isolation and characterization of glucose derepressed invertase mutants from Schizosaccharomyces pombe (2005), Biosci. Biotechnol. Biochem., 69, 2475-2478.
[Win 2004] Win, T.T.; Isono, N.; Kusnadi, Y.; Watanabe, K.; Obae, K.; Ito, H.; Matsui, H. Enzymatic synthesis of two novel non-reducing oligosaccharides using transfructosylation activity with beta-fructofuranosidase from Arthrobacter globiformis (2004), Biotechnol. Lett., 26, 499-503.
[Abdou 2004] Abdou, H.M. Purification and properties of invertase from Portulaca oleracea plant (2004), Egypt. J. Biotechnol., 16, 317-330.
[Liu 2006] Liu, C.; Huang, L.; Chang, C.; Sung, H. Purification and characterization of soluble invertases from suspension-cultured bamboo (Bambusa edulis) cells (2006), Food Chem., 96, 621-631.
[Wang 2005] Wang, L.T.; Wang, A.Y.; Hsieh, C.W.; Chen, C.Y.; Sung, H.Y. Vacuolar invertases in sweet potato: molecular cloning, characterization, and analysis of gene expression (2005), J. Agric. Food Chem., 53, 3672-3678.
[Hsieh 2006] Hsieh, C.W.; Liu, L.K.; Yeh, S.H.; Chen, C.F.; Lin, H.I.; Sung, H.Y.; Wang, A.Y. Molecular cloning and functional identification of invertase isozymes from green bamboo Bambusa oldhamii (2006), J. Agric. Food Chem., 54, 3101-3107.
[Stano 2004] Stano, J.; Micieta, K.; Tintemann, H.; Kovacs, P. Identification and determination of invertase secreted by tomato cells (2004), Pharmazie, 59, 323-324.
[Nguyen 2005] Nguyen, Q.D.; Rezessy-Szabo, J.M.; Bhat, M.K.; Hoschke, A. Purification and some properties of beta-fructofuranosidase from Aspergillus niger IMI 303386 (2005), Process Biochem., 40, 2461-2466.
[Basu 2008] Basu, A.; Chaudhuri, P.; Malakar, D.; Ghosh, A.K. Co-purification of glucanase with acid trehalase-invertase aggregate in Saccharomyces cerevisiae (2008), Biotechnol. Lett., 30, 299-304.
[Guimaraes 2007] Guimaraes, L.H.; Terenzi, H.F.; Polizeli, M.d.; Jorge, J.A. Production and characterization of a thermostable extracellular beta-D-fructofuranosidase produced by Aspergillus ochraceus with agroindustrial residues as carbon sources (2007), Enzyme Microb. Technol., 42, 52-57.
[Jacobson 2007] Jacobson, R.L.; Studentsky, L.; Schlein, Y. Glycolytic and chitinolytic activities of Phlebotomus papatasi (Diptera: Psychodidae) from diverse ecological habitats (2007), Folia Parasitol., 54, 301-309.
[Bhatti 2006] Bhatti, H.N.; Asgher, M.; Abbas, A.; Nawaz, R.; Sheikh, M.A. Studies on kinetics and thermostability of a novel acid invertase from Fusarium solani (2006), J. Agric. Food Chem., 54, 4617-4623.
[Yoshikawa 2007] Yoshikawa, J.; Amachi, S.; Shinoyama, H.; Fujii, T. Purification and some properties of beta-fructofuranosidase I formed by Aureobasidium pullulans DSM 2404 (2007), J. Biosci. Bioeng., 103, 491-493.
[Linde 2009] Linde, D.; Macias, I.; Fernandez-Arrojo, L.; Plou, F.J.; Jimenez, A.; Fernandez-Lobato, M. Molecular and biochemical characterization of a beta-fructofuranosidase from Xanthophyllomyces dendrorhous (2009), Appl. Environ. Microbiol., 75, 1065-1073.
[Vallejo-Becerra 2008] Vallejo-Becerra, V.; Vasquez-Bahena, J.M.; Santiago-Hernandez, J.A.; Hidalgo-Lara, M.E. Immobilization of the recombinant invertase INVB from Zymomonas mobilis on Nylon-6 (2008), J. Ind. Microbiol. Biotechnol., 35, 1289-1295.
[Kusch 2009] Kusch, U.; Harms, K.; Rausch, T.; Greiner, S. Inhibitors of plant invertases do not affect the structurally related enzymes of fructan metabolism (2009), New Phytol., 181, 601-612.
[Chen 2009] Chen, T.H.; Huang, Y.C.; Yang, C.S.; Yang, C.C.; Wang, A.Y.; Sung, H.Y. Insights into the catalytic properties of bamboo vacuolar invertase through mutational analysis of active site residues (2009), Phytochemistry, 70, 25-31.
[Kocal 2008] Kocal, N.; Sonnewald, U.; Sonnewald, S. Cell wall-bound invertase limits sucrose export and is involved in symptom development and inhibition of photosynthesis during compatible interaction between tomato and Xanthomonas campestris pv vesicatoria (2008), Plant Physiol., 148, 1523-1536.
[Szarka 2008] Szarka, A.; Horemans, N.; Passarella, S.; Tarcsay, A.; Orsi, F.; Salgo, A.; Banhegyi, G. Demonstration of an intramitochondrial invertase activity and the corresponding sugar transporters of the inner mitochondrial membrane in Jerusalem artichoke (Helianthus tuberosus L.) tubers (2008), Planta, 228, 765-775.
[Gangadhara 2008] Gangadhara, A.R.; Ramesh Kumar, P.; Prakash, V. Influence of polyols on the stability and kinetic parameters of invertase from Candida utilis: correlation with the conformational stability and activity (2008), Protein J., 27, 440-449.
[Hu 2009] Hu, L.; Meng, F.; Wang, S.; Sui, X.; Li, W.; Wei, Y.; Sun, J.; Zhang, Z. Changes in carbohydrate levels and their metabolic enzymes in leaves, phloem sap and mesocarp during cucumber (Cucumis sativus L.) fruit development (2009), Sci. Hortic., 121, 131-137.
[Omori 2010] Omori, T.; Ueno, K.; Muramatsu, K.; Kikuchi, M.; Onodera, S.; Shiomi, N. Characterization of recombinant beta-fructofuranosidase from Bifidobacterium adolescentis G1 (2010), Chem. Cent. J., 4, 09.
[Dipasquale 2009] Dipasquale, L.; Gambacorta, A.; Siciliano, R.A.; Mazzeo, M.F.; Lama, L. Purification and biochemical characterization of a native invertase from the hydrogen-producing Thermotoga neapolitana (DSM 4359) (2009), Extremophiles, 13, 345-354.
[Andjelkovic 2010] Andjelkovic, U.; Picuric, S.; Vujcic, Z. Purification and characterisation of Saccharomyces cerevisiae external invertase isoforms (2010), Food Chem., 120, 799-804.
[Tamoi 2010] Tamoi, M.; Tabuchi, T.; Demuratani, M.; Otori, K.; Tanabe, N.; Maruta, T.; Shigeoka, S. Point mutation of a plastidic invertase inhibits development of the photosynthetic apparatus and enhances nitrate assimilation in sugar-treated Arabidopsis seedlings (2010), J. Biol. Chem., 285, 15399-15407.
[Proels 2009] Proels, R.K.; Roitsch, T. Extracellular invertase LIN6 of tomato: a pivotal enzyme for integration of metabolic, hormonal, and stress signals is regulated by a diurnal rhythm (2009), J. Exp. Bot., 60, 1555-1567.
[Jin 2009] Jin, Y.; Ni, D.A.; Ruan, Y.L. Posttranslational elevation of cell wall invertase activity by silencing its inhibitor in tomato delays leaf senescence and increases seed weight and fruit hexose level (2009), Plant Cell, 21, 2072-2089.
[Kang 2009] Kang, B.H.; Xiong, Y.; Williams, D.S.; Pozueta-Romero, D.; Chourey, P.S. Miniature1-encoded cell wall invertase is essential for assembly and function of wall-in-growth in the maize endosperm transfer cell (2009), Plant Physiol., 151, 1366-1376.
[Barratt 2009] Barratt, D.H.; Derbyshire, P.; Findlay, K.; Pike, M.; Wellner, N.; Lunn, J.; Feil, R.; Simpson, C.; Maule, A.J.; Smith, A.M. Normal growth of Arabidopsis requires cytosolic invertase but not sucrose synthase (2009), Proc. Natl. Acad. Sci. USA, 106, 13124-13129.
[Raj 2011] Raj, L.; Chauhan, G.S.; Azmi, W.; Ahn, J.H.; Manuel, J. Kinetics study of invertase covalently linked to a new functional nanogel (2011), Biores. Technol., 102, 2177-2184.
[Kim 2010] Kim, D.; Park, S.Y.; Chung, Y.; Park, J.; Lee, S.; Lee, T.K. Biochemical characterization of soluble acid and alkaline invertases from shoots of etiolated pea seedlings (2010), J. Integr. Plant Biol., 52, 536-548.
[Siemens 2011] Siemens, J.; Gonzalez, M.C.; Wolf, S.; Hofmann, C.; Greiner, S.; DU, Y.; Rausch, T.; Roitsch, T.; Ludwig-Mueller, J. Extracellular invertase is involved in the regulation of clubroot disease in Arabidopsis thaliana (2011), Mol. Plant Pathol., 12, 247-262.
[Giraldo 2012] Giraldo, M.; da Silva, T.; Salvato, F.; Terenzi, H.; Jorge, J.; Guimaraes, L. Thermostable invertases from Paecylomyces variotii produced under submerged and solid-state fermentation using agroindustrial residues (2012), World J. Microbiol. Biotechnol., 28, 463.
[Ni 2012] Ni, D. Role of vacuolar invertase in regulating Arabidopsis stomatal opening (2012), Acta Physiol. Plant., 34, 2449-2452.
[Wang 2013a] Wang, S.A.; Li, F.L. Invertase SUC2 Is the key hydrolase for inulin degradation in Saccharomyces cerevisiae (2013), Appl. Environ. Microbiol., 79, 403-406.
[Millan-Canongo 2014] Millan-Canongo, C.; Orona-Tamayo, D.; Heil, M. Phloem sugar flux and jasmonic acid-responsive cell wall invertase control extrafloral nectar secretion in Ricinus communis (2014), J. Chem. Ecol., 40, 760-769.
[Li 2012] Li, Z.; Palmer, W.; Martin, A.; Wang, R.; Rainsford, F.; Jin, Y.; Patrick, J.; Yang, Y.; Ruan, Y. High invertase activity in tomato reproductive organs correlates with enhanced sucrose import into, and heat tolerance of, young fruit (2012), J. Exp. Bot., 63, 1155-1166.
[Yao 2014] Yao, Y.; Wu, X.H.; Geng, M.T.; Li, R.M.; Liu, J.; Hu, X.W.; Guo, J.C. Cloning, 3D modeling and expression analysis of three vacuolar invertase genes from cassava (Manihot esculenta Crantz) (2014), Molecules, 19, 6228-6245.
[McKenzie 2013] McKenzie, M.J.; Chen, R.K.; Harris, J.C.; Ashworth, M.J.; Brummell, D.A. Post-translational regulation of acid invertase activity by vacuolar invertase inhibitor affects resistance to cold-induced sweetening of potato tubers (2013), Plant Cell Environ., 36, 176-185.
[Wang 2012] Wang, L.; Ruan, Y.L. New insights into roles of cell wall invertase in early seed development revealed by comprehensive spatial and temporal expression patterns of GhCWIN1 in cotton (2012), Plant Physiol., 160, 777-787.
[Wang 2013b] Wang, L.; Liao, S.; Ruan, Y.L. Cell wall invertase as a regulator in determining sequential development of endosperm and embryo through glucose signaling early in seed development (2013), Plant Signal. Behav., 8, e22722.
[Liao 2013] Liao, X.; Fang, W.; Lin, L.; Lu, H.L.; St Leger, R.J. Metarhizium robertsii produces an extracellular invertase (MrINV) that plays a pivotal role in rhizospheric interactions and root colonization (2013), PLoS ONE, 8, e78118.
[Giraldo 2014] Giraldo, M.A.; Goncalves, H.B.; Furriel, R.d.o.s..P.; Jorge, J.A.; Guimaraes, L.H. Characterization of the co-purified invertase and beta-glucosidase of a multifunctional extract from Aspergillus terreus (2014), World J. Microbiol. Biotechnol., 30, 1501-1510.
[Belaz 2015] Belaz, S.; Rattier, T.; Lafite, P.; Moreau, P.; Routier, F.H.; Robert-Gangneux, F.; Gangneux, J.P.; Daniellou, R. Identification, biochemical characterization, and in-vivo expression of the intracellular invertase BfrA from the pathogenic parasite Leishmania major (2015), Carbohydr. Res., 415, 31-38 .
[Xie 2018] Xie, J.; Hu, H.X.; Cai, K.; Xia, L.Y.; Yang, F.; Jiang, Y.L.; Chen, Y.; Zhou, C.Z. Structural and enzymatic analyses of Anabaena heterocyst-specific alkaline invertase InvB (2018), FEBS Lett., 592, 1589-1601 .
[Guo 2018] Guo, P.C.; Wang, Q.; Wang, Z.; Dong, Z.; He, H.; Zhao, P. Biochemical characterization and functional analysis of invertase Bmsuc1 from silkworm, Bombyx mori (2018), Int. J. Biol. Macromol., 107, 2334-2341 .
[Koenigshofer 2015] Koenigshofer, H.; Loeppert, H.G. Regulation of invertase activity in different root zones of wheat (Triticum aestivum L.) seedlings in the course of osmotic adjustment under water deficit conditions (2015), J. Plant Physiol., 183, 130-137 .
[Rende 2017] Rende, U.; Wang, W.; Gandla, M.L.; Joensson, L.J.; Niittylae, T. Cytosolic invertase contributes to the supply of substrate for cellulose biosynthesis in developing wood (2017), New Phytol., 214, 796-807 .
[Wang 2016] Wang, L.; Ruan, Y.L. Critical roles of vacuolar invertase in floral organ development and male and female fertilities are revealed through characterization of GhVIN1-RNAi cotton plants (2016), Plant Physiol., 171, 405-423 .
[Bergareche 2018] Bergareche, D.; Royo, J.; Muniz, L.M.; Hueros, G. Cell wall invertase activity regulates the expression of the transfer cell-specific transcription factor ZmMRP-1 (2018), Planta, 247, 429-442 .